Complex: Heterotrimeric G protein complex (GNAI1, GNB2, GNG5)
Species: Homo sapiens
Database: CORUM
Synonyms: GNAI1-GNB2-GNG5 complex; G protein alpha-beta-gamma trimer; G-prtotein alphai1-beta2-gamma5 complex
Functions: heterotrimeric G-protein complex; signal transduction; regulation of G protein-coupled receptor signaling pathway
Cell line: Sf9 cells
Purification: coimmunoprecipitation
Reference: PMID 25733868

Subunits (3):
- GNAI1 (G protein subunit alpha i1): Guanine nucleotide-binding protein G(i) subunit alpha-1
- GNB2 (G protein subunit beta 2): Guanine nucleotide-binding protein G(I)/G(S)/G(T) subunit beta-2
- GNG5 (G protein subunit gamma 5): Guanine nucleotide-binding protein G(I)/G(S)/G(O) subunit gamma-5
